Gene list: TRICHOME
Species: Arabidopsis thaliana
Database: PlantGSEA
Description: PO:0000282 trichome
Collection: other

Genes (157):
ABCC1, ACA.l, ACP1, ACT11, ACT7, ACT8, ADK2, ARK3, AT1G02710, AT1G11655, AT1G19840, AT1G21530, AT1G21810, AT1G23410, AT1G32530, AT1G48090, AT1G53620, AT1G64820, AT2G21420, AT2G25730, AT2G40250, AT3G03330, AT3G18930, AT3G19890, AT3G51540,
AT3G62900, AT4G02660, AT4G13070, AT4G14970, AT4G30830, AT5G02870, AT5G16500, AT5G24740, AT5G54000, ATDUF1, ATE2F2, ATM, ATMS1, ATR, ATS, ATU2AF35A, BIG, CEP1, CEP2, CEP3, CESA1, CESA2, CESA4, CESA5, CESA6,
CEV1, CHR38, CKX4, CLA1, CLE16, CLE17, COR47, CPN60B, CRK38, CYCA2;3, DUF 10, DUF2, DUF4, DUF5, DUF6, DUF7, DUF8, DUF9, EMB2770, EMB3010, ENO1, EXO70D2, EXO70D3, FAR6, FBA8,
FBP7, FBR12, GAF1, GATL10, GATL2, GATL6, GATL7, GORK, GRF6, GRP7, GRXC2, GTL1, HB-7, HDG1, HDG11, HDG12, HDG2, HEMD, HOG1, HSC70-1, IRX1, IRX3, LGT9, LOS1, LOS2,
LRL3, LTI78, MAP18, MBD6, MGP4, MGT7, MTO3, MYB116, MYB119, MYB5, MYB80, MYB98, NDPK1, NIT3, OASA1, OFP3, PARVUS, PCK2, PEL3, PGK, PHB1, PHB2, PHB3, PHB4, PHB6,
PME61, RBCS3B, RBK1, RD20, RH36, RID2, RPK2, RPL16A, RR12, RR19, RR2, SAM-2, SCP2, SHM4, SHV3, SIM, SIP1A, SNC1, SNL1, SUC1, TCH2, TGH, TPI, TTG1, TUA4,
U2AF35B, UBQ8, UGP1, UPL1, WAK4, XCT, XTH28
